Organism: Bacillus subtilis 168
Source: SubtiWiki

Genes in order:
1. ykzP (BSU_13509): unknown
2. ykzE (BSU_13510): unknown

Sigma factor: sigG

Operon: ykzP to ykzE operon
